Pathway figure: Pathways regulating MyoII activation and Crb expression/localization in the Drosophila salivary gland
Paper: Opposing Activity at the Apical Surface: An Antagonistic Collaboration Between Crumbs and Myosin II Determines Organ Shape. Ji Hoon Kim, et al. Bioessays. 2026 Jun 29;48(6). PMC13312898, F4
Possible Drosophila melanogaster genes, matched automatically to the figure's text: klar, fog, RhoGEF2, Rok, par-6, crb, cr-b, Moe, Cdc42
Possible Homo sapiens genes, matched automatically to the figure's text: PAK1, CDC42, ARC

Caption: Pathways regulating MyoII activation and Crb expression/localization in the Drosophila salivary gland. Shown is the molecular pathway underlying localization of Crb to the plasma membrane for stabilization—resisting apical constriction and junction exchange—and of localized MyoII activation—driving apical constriction and junction exchange. Fork head (Fkh) and Huckebein (Hkb) are both required for high local concentrations of Fog in the region of the salivary gland undergoing apical constriction and neighbor exchange. Salivary gland expression of fog requires Fkh; whereas apical secretion of Fog is proposed to be regulated by Hkb through the downstream microtubule‐associated protein Klar. Fog binds to a proposed salivary gland GPCR to activate the downstream signaling pathway shown in the left. This pathway culminates in the phosphorylation and activation of MyoII. High levels of PM‐associated active MyoII bends the membrane leading to endocytosis of Crb and of AJ components—leading to a reduction in apical area. Salivary gland Crb protein levels are reduced in fkh mutants and salivary gland expression of arc requires Fkh. Arc is required for maximal localization of Crb to the plasma membrane (PM). Crb binds to Par6, which through downstream effectors, phosphorylates Rok to reduce its association with the PM, leading to reduced activated MyoII at the PM. Crb binds to and stabilizes junctions through its extracellular homophilic binding to Crb in neighboring salivary gland cells and through its association with the F‐Actin cytoskeleton, which is mediated by Crb FBD binding to the FERM domain in Moesin (Moe). Moe also binds βH‐Spectrin, linking Crb to the actin cytoskeleton. Pathway components and events that lead to apical constriction and cell rearrangement are shown in green. Pathway components and events that stabilize the PM—resisting apical constriction and cell rearrangement are shown in red
